MTHFD2 (methylenetetrahydrofolate dehydrogenase (NADP+ dependent) 2, methenyltetrahydrofolate cyclohydrolase)
Signalling relations curated in SPIKE. Organism: Homo sapiens.

Interacts with: PSMD13 (IP) [PMID 17353931]; PARP3 (IP) [PMID 17353931]